Pathway: biotin biosynthesis
Organism: Cupriavidus metallidurans (strain ATCC 43123 / DSM 2839 / NBRC 102507 / CH34) (Ralstonia metallidurans)

Class: Cofactor biosynthesis

Member: 8-amino-7-oxononanoate synthase, gene bioF (Rmet_0115), UniProt Q1LS75, EC 2.3.1.47
  6-carboxyhexanoyl-[ACP] + L-alanine + H(+) = (8S)-8-amino-7-oxononanoate + holo-[ACP] + CO2 [RHEA:42288]
  Cofactors: pyridoxal 5'-phosphate
  Function: Catalyzes the decarboxylative condensation of pimeloyl-[acyl-carrier protein] and L-alanine to produce 8-amino-7-oxononanoate (AON), [acyl-carrier protein], and carbon dioxide.
  Evidence for the pathway: by sequence model

Sub-pathway: biotin from 7,8-diaminononanoate
Step 2 of 2: Biotin synthase, gene bioB (Rmet_0117), UniProt Q1LS73, EC 2.8.1.6
  (4R,5S)-dethiobiotin + (sulfur carrier)-SH + 2 reduced [2Fe-2S]-[ferredoxin] + 2 S-adenosyl-L-methionine = (sulfur carrier)-H + biotin + 2 5'-deoxyadenosine + 2 L-methionine + 2 oxidized [2Fe-2S]-[ferredoxin] [RHEA:22060]
  Cofactors: [4Fe-4S] cluster, [2Fe-2S] cluster
  Evidence for the pathway: by sequence model
